Pathway: malonyl-CoA biosynthesis
Organism: Clostridium kluyveri (strain NBRC 12016)

Class: Lipid metabolism

Sub-pathway: malonyl-CoA from acetyl-CoA
Step 1 of 1: Acetyl-coenzyme A carboxylase carboxyl transferase subunit beta, gene accD (CKR_0087), UniProt B9DY13, EC 2.1.3.15
  N(6)-carboxybiotinyl-L-lysyl-[protein] + acetyl-CoA = N(6)-biotinyl-L-lysyl-[protein] + malonyl-CoA [RHEA:54728]
  Cofactors: Zn(2+)
  Location: Cytoplasm
  Evidence for the pathway: by sequence model
